Organism: Bos taurus
Type: enzyme
General function: Involved in calcium ion binding

Associated metabolites:
Calcium

Protein: Calcineurin B (UniProt A9ZTJ9, BMDBP02784)